Organisms with evidence: Cereibacter sphaeroides, Haloarcula marismortui, Chloroflexus aurantiacus, Arabidopsis thaliana, Homo sapiens, Escherichia coli str. K-12 substr. MG1655, Acidianus brierleyi, Metallosphaera sedula, Mycobacterium tuberculosis H37Rv, Sulfurisphaera tokodaii, Ureibacillus massiliensis, Candida albicans SC5314, Rhodobacter capsulatus, Flaveria bidentis, Methanothermobacter thermautotrophicus str. Delta H, Zea mays, Parasynechococcus marenigrum WH 8102
Source: MetaCyc
The source copy stores no step order; order and directions below are inferred from shared metabolites.

Reaction steps:
1. (2R,3S)-β-methylmalyl-CoA <=> 2-methylfumaryl-CoA + H2O (EC 4.2.1.148)
   enzyme: mesaconyl-CoA hydratase [Cereibacter sphaeroides], encoded by mch (RHOS4_25880)
   enzyme: mesaconyl-CoA hydratase [Haloarcula marismortui], encoded by mch (rrnAC0688)
   enzyme: β-methylmalyl-CoA dehydratase [Chloroflexus aurantiacus], encoded by mch (Caur_0173)
   follows step 12
2. 2-methylfumaryl-CoA <=> 3-methylfumaryl-CoA (EC 5.4.1.3)
   enzyme: mesaconyl-C1-CoA-C4-CoA transferase [Chloroflexus aurantiacus], encoded by mct (Caur_0175)
3. 3-methylfumaryl-CoA + H2O => (3S)-citramalyl-CoA (EC 4.2.1.153)
   enzyme: mesaconyl-C4-CoA hydratase [Chloroflexus aurantiacus], encoded by meh (Caur_0180)
4. (3S)-citramalyl-CoA => pyruvate + acetyl-CoA (EC 4.1.3.25)
   enzyme: (S)-citramalyl-CoA lyase [Chloroflexus aurantiacus], encoded by mclA (Caur_0174)
   enzyme: citramalyl-CoA lyase, gene not recorded (protein subunit of citramalyl-S-ACP lyase); cofactors: Mg2+
   enzyme: citramalyl-CoA lyase, gene not recorded
5. a [biotin carboxyl-carrier-protein dimer]-N6-biotinyl-L-lysine + hydrogencarbonate + ATP => phosphate + a [carboxyl-carrier protein dimer]-N6-carboxybiotinyl-L-lysine + ADP + H+ (EC 6.3.4.14)
   enzyme: biotin carboxylase [Arabidopsis thaliana], encoded by CAC2 (At5g35360)
   enzyme: biotin carboxylase [Homo sapiens], encoded by ACC1 (Q13085); located in cytoskeleton, cytosol, mitochondrion, cytoplasm, nucleolus
   enzyme: biotin carboxylase [Homo sapiens], encoded by ACC2 (O00763); located in membrane, mitochondrion, nucleus, cytoplasm
   enzyme: biotin carboxylase [Chloroflexus aurantiacus], encoded by accC (A9W9X0)
   enzyme: biotin carboxylase [Escherichia coli], encoded by accC (b3256); inhibited by phosphonoacetate (competitive), phosphonoacetate (noncompetitive), biotin (noncompetitive); located in cytosol
   enzyme: biotin carboxylase [Acidianus brierleyi], encoded by accB (Q877I4) + accC (Q877I5) + pccB (Q877I3)
   enzyme: biotin carboxylase [Metallosphaera sedula], encoded by Msed_1375 (A4YGI1) + Msed_0148 (A4YD23) + Msed_0147 (A4YD22)
   follows step 6
6. acetyl-CoA + a [carboxyl-carrier protein dimer]-N6-carboxybiotinyl-L-lysine => malonyl-CoA + a [biotin carboxyl-carrier-protein dimer]-N6-biotinyl-L-lysine (EC 2.1.3.15)
   enzyme: acetyl-CoA carboxylase [Arabidopsis thaliana], encoded by ACCD (AtCg00500) + CAC3 (At2g38040); located in chloroplast
   enzyme: biotin carboxylase [Homo sapiens], encoded by ACC2 (O00763); located in membrane, mitochondrion, nucleus, cytoplasm
   enzyme: acetyl/propionyl-coa carboxylase alpha chain [Mycobacterium tuberculosis], encoded by accD6 (Rv2247) + accA3 (Rv3285)
   enzyme: acetyl-CoA carboxyltransferase [Chloroflexus aurantiacus], encoded by accD (Caur_1648) + accA (A9WBQ8)
   enzyme: acetyl-CoA carboxylase [Homo sapiens], encoded by ACC1 (Q13085); located in cytoskeleton, cytosol, mitochondrion, cytoplasm, nucleolus
   enzyme: acetyl CoA carboxytransferase [Acidianus brierleyi], encoded by accB (Q877I4) + accC (Q877I5) + pccB (Q877I3); activated by Mg2+ (allosteric); inhibited by (R)-methylmalonyl-CoA, succinyl-CoA, coenzyme A, malonyl-CoA
   enzyme: acetyl-CoA carboxyltransferase [Escherichia coli], encoded by accA (b0185) + accD (b2316); inhibited by dethiobiotin (noncompetitive), an acyl-[acyl-carrier protein], moiramide B (competitive), a pyrrolidine dione; located in cytosol
   enzyme: acetyl-CoA carboxytransferase [Metallosphaera sedula], encoded by Msed_1375 (A4YGI1) + Msed_0148 (A4YD23) + Msed_0147 (A4YD22)
   follows step 4
7. malonyl-CoA + NADPH + H+ <=> 3-oxopropanoate + coenzyme A + NADP+ (EC 1.2.1.75)
   enzyme: malonyl-CoA reductase [Sulfolobus tokodaii], encoded by mcr (STK_21710); activated by Mg2+ (allosteric), dithioerythritol (allosteric); inhibited by iodoacetamide
   enzyme: malonate semialdehyde:NADP+ oxidoreductase (malonate semialdehyde-forming) [Chloroflexus aurantiacus], encoded by mcr (A9WIU3); activated by Ca2+ (allosteric), Fe2+ (allosteric), Mg2+ (allosteric)
   enzyme: malonyl-coenzyme A reductase [Metallosphaera sedula], encoded by Msed_0709
8. 3-oxopropanoate + NADPH + H+ => 3-hydroxypropanoate + NADP+ (EC 1.1.1.298)
   enzyme: malonic semialdehyde reductase [Escherichia coli], encoded by rutE (b1008)
   enzyme: malonic semialdehyde reductase [Escherichia coli], encoded by ydfG (b1539); located in cytosol
   enzyme: malonate semialdehyde reductase [Metallosphaera sedula], encoded by Msed_1993 (A4YI81)
   enzyme: 3-hydroxypropionate:NADP+ oxidoreductase [Chloroflexus aurantiacus], encoded by mcr (A9WIU3)
   enzyme: malonic semialdehyde reductase [Ureibacillus massiliensis], encoded by pydE (A0A0A3J5T1)
9. 3-hydroxypropanoate + ATP + coenzyme A => 3-hydroxypropanoyl-CoA + AMP + diphosphate (EC 6.2.1.36)
   enzyme: 3-hydroxypropionyl-CoA synthetase [Metallosphaera sedula], encoded by Msed_1456
   enzyme: 3-hydroxypropionate:CoA ligase, gene not recorded (protein propionyl-CoA synthase subunit)
   enzyme: 3-hydroxypropionate:CoA ligase [Chloroflexus aurantiacus], encoded by pcs (Q8VRG6)
10. 3-hydroxypropanoyl-CoA <=> acryloyl-CoA + H2O (EC 4.2.1.116)
   enzyme: 3-hydroxypropionyl-CoA dehydratase, gene not recorded (protein propionyl-CoA synthase subunit)
   enzyme: D-specific acryloyl-CoA hydratase [Candida albicans SC5314], encoded by FOX2 (A0A1D8PJ13); located in peroxisome
   enzyme: 3-hydroxypropionyl-CoA dehydratase [Metallosphaera sedula], encoded by Msed_2001
   enzyme: 3-hydroxypropionyl-CoA dehydratase [Chloroflexus aurantiacus], encoded by pcs (Q8VRG6)
11. acryloyl-CoA + NADPH + H+ => propanoyl-CoA + NADP+ (EC 1.3.1.84)
   enzyme: acrylyl-CoA reductase, gene not recorded (protein propionyl-CoA synthase subunit)
   enzyme: acrylyl-CoA reductase [Sulfolobus tokodaii], encoded by acr (STK_04800); cofactors: Zn2+
   enzyme: acrylyl-CoA reductase [Escherichia coli], encoded by yhdH (b3253); located in cytosol
   enzyme: acrylyl-CoA reductase [Chloroflexus aurantiacus], encoded by pcs (Q8VRG6)
12. glyoxylate + propanoyl-CoA <=> (2R,3S)-β-methylmalyl-CoA (EC 4.1.3.24)
   enzyme: β-methylmalyl-CoA lyase [Rhodobacter capsulatus], encoded by mcl1 (B6E2X2)
   enzyme: β-methylmalyl-CoA lyase, gene not recorded (protein L-malyl-CoA/beta-methylmalyl-CoA lyase monomer)
   enzyme: β-methylmalyl CoA lyase [Chloroflexus aurantiacus], encoded by mclA (Caur_0174); activated by Mg2+ (allosteric)
   enzyme: β-methylmalyl-CoA lyase [Haloarcula marismortui], encoded by mcl (rrnAC0690); cofactors: Mn2+
   enzyme: beta-methylmalyl-CoA lyase [Cereibacter sphaeroides], encoded by mcl1
13. hydrogencarbonate + H+ <=> CO2 + H2O (EC 4.2.1.1)
   enzyme: β-carbonic anhydrase [Flaveria bidentis], encoded by CA3 (Q84Y09); cofactors: Zn2+
   enzyme: carbonic anhydrase [Methanothermobacter thermautotrophicus], encoded by cab (Q50565); cofactors: Zn2+
   enzyme: carbonic anhydrase [Escherichia coli], encoded by can (b0126); cofactors: Zn2+; located in cytosol
   enzyme: carbonate dehydratase [Arabidopsis thaliana], encoded by CA1 (At3g01500); located in chloroplast
   enzyme: carbonic anhydrase [Homo sapiens], encoded by CA1 (P00915); located in extracellular space, cytoplasm
   enzyme: carbonic anhydrase [Escherichia coli], encoded by cynT (b0339); cofactors: Zn2+; inhibited by acetazolamide, cyanate; located in cytosol
   enzyme: carbonate dehydratase [Zea mays], encoded by CA2
   enzyme: carbonate dehydratase [Parasynechococcus marenigrum WH 8102], encoded by ndhA (SYNW2274), ndhB (SYNW1873), ndhC (SYNW0207), ndhE (Q7U405), ndhH (SYNW2299), ndhI (SYNW2273), ndhJ (SYNW0209), ndhK (SYNW0208), ndhL (SYNW1521), ndhM (SYNW2258), ndhN (SYNW2066); located in thylakoid membrane
   enzyme: carbonate dehydratase [Parasynechococcus marenigrum WH 8102], encoded by ndhG (Q7U404); located in inner membrane (sensu Gram-negative Bacteria)
   enzyme: carbonate dehydratase [Parasynechococcus marenigrum WH 8102], encoded by ndhO (SYNW2219); located in thylakoid membrane, inner membrane (sensu Gram-negative Bacteria)
   enzyme: carbonate dehydratase [Parasynechococcus marenigrum WH 8102], encoded by ndhD4 (Q7U5J4), ndhF4 (Q7U5J3); located in membrane
   enzyme: carbonate dehydratase [Parasynechococcus marenigrum WH 8102], encoded by cupB (Q7U5J5)

Genes (55): mch, mct, meh, mclA, CAC2, ACC1, ACC2, accC, accB, pccB, Msed_1375, Msed_0148, Msed_0147, ACCD, CAC3, accD6, accA3, accD, accA, mcr, Msed_0709, rutE, ydfG, Msed_1993, pydE, Msed_1456, pcs, FOX2, Msed_2001, acr, yhdH, mcl1, mcl, CA3, cab, can, CA1, cynT, CA2, ndhA, ndhB, ndhC, ndhE, ndhG, ndhH, ndhI, ndhJ, ndhK, ndhL, ndhM, ndhN, ndhO, ndhD4, ndhF4, cupB

This is the pathway glyoxylate assimilation

Identifier: PWY-5744
Pathway class: Autotrophic CO2 Fixation; Degradation/Utilization/Assimilation - Other
Part of: superpathway of the 3-hydroxypropanoate cycle
Expected taxonomic range: Chloroflexi; Thermoprotei
